Glycosylphosphatidylinositol(GPI)-anchor biosynthesis (pathway)

ModelSEED model template for mycobacteria. Each reaction is followed by the functional roles that bring it into a model.

UDP-N-acetylglucosamine + Phosphatidylinositol <=> UDP + (GlcNAc)1(Ino-P)1 (rxn31479; gapfilling)
Palmitoyl-CoA + (GlcN)1(Ino-P)1 <=> CoA + (GlcN)1(Ino(acyl)-P)1 (rxn31480; gapfilling)